Arl15 mouse PMID:37773757
GO-CAM causal activity model. Organism: Mus musculus.

Steps, upstream to downstream:
1. activity of Arl15 [mutant phenotype: PMID 37773757]
   is causally upstream of or within hard palate development [mutant phenotype: PMID 37773757]
2. activity of Arl15 [mutant phenotype: PMID 37773757]
   is causally upstream of or within soft palate development [mutant phenotype: PMID 37773757]
3. activity of Arl15 [mutant phenotype: PMID 37773757]
   is causally upstream of or within step 4 (cell migration) [mutant phenotype: PMID 37773757]
4. cell migration
   occurs in: embryonic fibroblast [PMID 37773757]
5. activity of Arl15 [mutant phenotype: PMID 37773757]
   is causally upstream of or within adipose tissue development [mutant phenotype: PMID 37773757]
6. activity of Arl15 [mutant phenotype: PMID 37773757]
   is causally upstream of or within metabolic process [mutant phenotype: PMID 37773757]
7. activity of Arl15 [mutant phenotype: PMID 37773757]
   is causally upstream of or within bone mineralization [mutant phenotype: PMID 37773757]
8. activity of Arl15 [mutant phenotype: PMID 37773757]
   is causally upstream of or within hormone metabolic process [mutant phenotype: PMID 37773757]
9. activity of Arl15 [mutant phenotype: PMID 37773757]
   is causally upstream of or within cranial skeletal system development [mutant phenotype: PMID 37773757]

Gene products: Arl15